Transcriptomic and Metabolomic Analyses Reveal Key Metabolites, Pathways and Candidate Genes in Sophora davidii (Franch.) Skeels Seedlings Under Drought Stress
Transcriptomic and Metabolomic Analyses Reveal Key Metabolites, Pathways and Candidate Genes in Sophora davidii (Franch.) Skeels Seedlings Under Drought Stress. Xin Zhao, et al. Front Plant Sci. 2022;13:785702. PMC8924449, F9

Key metabolic pathways and candidate genes in S. davidii associated with the three treatment groups under drought stress. E3.2.1.2, beta-amylase; E2.4.1.13, sucrose synthase; E3.1.1.11, pectinesterase; E3.2.1.21, beta-glucosidase; glgC, glucose-1-phosphate adenylyltransferase; GBE1, 1,4-alpha-glucan branching enzyme; bglX, beta-glucosidase; Pgm, phosphoglucomutase; PYG, glycogen phosphorylase; INV, beta-fructofuranosidase; AMY, alpha-amylase; otsB, trehalose 6-phosphate phosphatase; gpx, glutathione peroxidase; pepN, aminopeptidase N; GST, glutathione S-transferase; PP2C, protein phosphatase 2C; PYL, abscisic acid receptor PYR/PYL family; ABF, ABA-responsive element binding factor; NCED, 9-cis-epoxycarotenoid dioxygenase; PRR7, pseudoresponse regulator 7; PRR5, pseudoresponse regulator 5; SPA1, protein suppressor of PHYA-105 1; ELF3, protein EARLY FLOWERING 3; CHS, chalcone synthase; FKF1, flavin-binding kelch repeat F-box protein 1; GI, GIGANTEA; LHY, MYB-related transcription factor LHY; PHYB, phytochrome B; SOD1, superoxide dismutase; katE, CAT, catB, srpA, catalase; ACSL, fadD, long-chain acyl-CoA synthetase; XDH, xanthine dehydrogenase/oxidase; HPD, 4-hydroxyphenylpyruvate dioxygenase; AOC3, primary-amine oxidase; PRODH, proline dehydrogenase; ALDH18A1, P5CS, delta-1-pyrroline-5-carboxylate synthetase; HSP90A, htpG, molecular chaperone HtpG; WRKY33, WRKY transcription factor 33; RBOH, respiratory burst oxidase; CALM, calmodulin; PTI1, pto-interacting protein 1; CML, calcium-binding protein; MAP2K1, MEK1, mitogen-activated protein kinase kinase 1; CERK1, chitin elicitor receptor kinase 1; psbQ, photosystem II oxygen-evolving enhancer protein 3; and psaK, photosystem I subunit X. The log2[fold-change (FC)] colour scale ranges from −5 to 5, with blue indicating downregulation and red indicating upregulation (see the colour set scale in the bottom left corner). The red characters represent the metabolites in the pathway diagram.

Candidate Homo sapiens genes, from OCR of the figure and alias matching: PRR7, ELF3, CAT, XDH, HPD, MAP2K1, PRODH
